Curated chemical-gene interactions, Comparative Toxicogenomics Database
Organism: organism not stated

Interactions in context:
- AGT protein alternative form results in increased abundance of the compound (PMID 17043157)

Compound: F2-Isoprostanes (MeSH D028441)
